Reactions of EC class 6.1.1 outside named pathways (BKMS-react)

- lysine-tRNA ligase (EC 6.1.1.6): 2 ATP = diadenosine 5',5''''-P1,P4-tetraphosphate + diphosphate
   note: natural substrates
   ids: MetaCyc RXN0-5208; BRENDA BR48933
- tryptophan-tRNA ligase (EC 6.1.1.2): ATP + tryptophan = diphosphate + (L-tryptophyl)adenylate
   note: natural substrates
   ids: MetaCyc RXN-19475; BRENDA BR53321
- aspartate-tRNA ligase (EC 6.1.1.12): AMP-Asp + diphosphate = ATP + L-Asp
   note: natural substrates
   ids: MetaCyc RXN-14814; BRENDA BS443045
- D-alanine-poly(phosphoribitol) ligase (EC 6.1.1.13): ATP + D-alanine + poly(ribitol phosphate) = AMP + diphosphate + O-D-alanyl-poly(ribitol phosphate)
   note: possibly intermediate (D-alanyl-[acp]); natural substrates, generic, polymer
   ids: KEGG R02718; BRENDA BR22837
- D-alanine-poly(phosphoribitol) ligase (EC 6.1.1.13): ATP + D-Alanine + alpha-D-GlcNAc-(1->2)-[[3)]-Gro-1-P-]n-(->3)-Gro-1-P-(->6)-beta-D-Glc-(1->6)-beta-D-Glc-(1->3)-D-AG <=> AMP + Diphosphate + alpha-D-GlcNAc-(1->2)-[[3)]-Gro-1-P-]n-(->3)-Gro1P(D-Glc)2Ala
   note: natural substrates, polymer
   ids: 
- D-alanine-poly(phosphoribitol) ligase (EC 6.1.1.13): ATP + D-Alanine + alpha-Glycosylated WTA <=> AMP + Diphosphate + [1)-[alpha-D-Glc-(1->2)]-Gro-3-P-]n-(->1)-Gro3P(ManNAc)2Ala
   note: natural substrates, polymer
   ids: 
- D-alanine-poly(phosphoribitol) ligase (EC 6.1.1.13): ATP + D-Alanine + beta-Glycosylated WTA <=> AMP + Diphosphate + [1)-[beta-D-Glc-(1->4)]-Rib-ol5P(Rib-ol)2Ala
   note: natural substrates, polymer
   ids: 
- D-alanine-poly(phosphoribitol) ligase (EC 6.1.1.13): ATP + D-Alanine + alpha-O-GlcNAcylated WTA <=> AMP + Diphosphate + [1)-[alpha-D-GlcNAc-(1->4)]-Rib-ol5P(Gro)2Ala
   note: natural substrates, polymer
   ids: 
- D-alanine-poly(phosphoribitol) ligase (EC 6.1.1.13): ATP + D-Alanine + beta-O-GlcNAcylated WTA <=> AMP + Diphosphate + beta-D-GlcNAc-(1->4)-[[1)]-Rib-ol5P(Gro)2Ala
   note: natural substrates, polymer
   ids: 
- D-alanine-poly(phosphoribitol) ligase (EC 6.1.1.13): ATP + D-Alanine + beta-D-GlcNAc-(1->3)-[[1)]-Rib-ol-5-P-]n-(->1)-Gro-3-P-(->1)-Gro-3-P-(->4)-beta-ManNAc-(1->4)-alpha-D-GlcNAc-1-PP-Und <=> AMP + Diphosphate + beta-D-GlcNAc-(1->3)-[[1)]-Rib-ol5P(Gro)2Ala
   note: natural substrates, polymer
   ids: 
- D-alanine-poly(phosphoribitol) ligase (EC 6.1.1.13): ATP + D-Alanine + [3)-[alpha-D-Gal-(1->2)]-Gro-1-P-]n-(->3)-Gro-1-P-(->6)-alpha-D-Gal-(1->2)-alpha-D-Glc-(1->3)-D-AG <=> AMP + Diphosphate + alpha-D-Gal-(1->2)-[[3)]-Gro-1-P-]n-(->3)-Gro1P(D-Gal)2Ala
   note: natural substrates, polymer
   ids: 
- aspartate-tRNAAsn ligase (EC 6.1.1.23): tRNAAsx + L-aspartate + ATP = L-aspartyl-[tRNAAsx] + diphosphate + AMP
   note: natural substrates, nucleotide
   ids: MetaCyc 6.1.1.23-RXN
- glutamate-tRNAGln ligase (EC 6.1.1.24): tRNAGlx + L-glutamate + ATP = L-glutamyl-[tRNAGlx] + diphosphate + AMP
   note: natural substrates, nucleotide
   ids: MetaCyc 6.1.1.24-RXN
- pyrrolysine-tRNAPyl ligase (EC 6.1.1.26): ATP + L-pyrrolysine + tRNAPyl = AMP + diphosphate + L-pyrrolysyl-[tRNAPyl]
   note: natural substrates, nucleotide
   ids: MetaCyc 6.1.1.26-RXN
- glutamate-tRNA ligase (EC 6.1.1.17): ATP + L-glutamate + tRNAGln(CUG) = AMP + diphosphate + L-glutamyl-tRNAGln(CUG)
   note: natural substrates, nucleotide
   ids: BRENDA BS427386
- glutamate-tRNA ligase (EC 6.1.1.17): ATP + L-glutamate + tRNAGln(UUG) = AMP + diphosphate + L-glutamyl-tRNAGln(UUG)
   note: natural substrates, nucleotide
   ids: BRENDA BS427387
- tyrosine-tRNA ligase (EC 6.1.1.1): ATP + L-tyrosine + tRNATyr = AMP + L-Tyr-tRNATyr + diphosphate
   note: natural substrates, generic, nucleotide
   ids: BRENDA BS368841
- tryptophan-tRNA ligase (EC 6.1.1.2): ATP + L-tryptophan + tRNATrp = AMP + diphosphate + L-tryptophan-tRNATrp
   note: natural substrates, generic, nucleotide
   ids: BRENDA BS90
- tyrosine-tRNA ligase (EC 6.1.1.1): ATP + L-beta-(5-hydroxy-2-pyridyl)-alanine + tRNATyr = AMP + L-beta-(5-hydroxy-2-pyridyl)-alanine-tRNATyr + diphosphate
   note: natural substrates, generic, nucleotide
   ids: BRENDA BS368876
- leucine-tRNA ligase (EC 6.1.1.4): ATP + L-norisoleucine + tRNALeu = AMP + diphosphate + L-norisoleucyl-tRNALeu
   note: natural substrates, generic, nucleotide
   ids: BRENDA BS370721
- leucine-tRNA ligase (EC 6.1.1.4): ATP + L-norvaline + tRNALeu = AMP + diphosphate + L-norvalyl-tRNALeu
   note: natural substrates, generic, nucleotide
   ids: BRENDA BS370722
- leucine-tRNA ligase (EC 6.1.1.4): ATP + allylglycine + tRNALeu = AMP + diphosphate + allylglycyl-tRNALeu
   note: natural substrates, generic, nucleotide
   ids: BRENDA BS370723
- leucine-tRNA ligase (EC 6.1.1.4): ATP + homoallylglycine + tRNALeu = AMP + diphosphate + homoallylglycyl-tRNALeu
   note: natural substrates, generic, nucleotide
   ids: BRENDA BS370724
- leucine-tRNA ligase (EC 6.1.1.4): ATP + homopropargylglycine + tRNALeu = AMP + diphosphate + homopropargylglycyl-tRNALeu
   note: natural substrates, generic, nucleotide
   ids: BRENDA BS370725
- leucine-tRNA ligase (EC 6.1.1.4): ATP + 2-butynylalanine + tRNALeu = AMP + diphosphate + 2-butynylalanyl-tRNALeu
   note: natural substrates, generic, nucleotide
   ids: BRENDA BS370726
- tyrosine-tRNA ligase (EC 6.1.1.1): ATP + tyrosine + tRNATyr = AMP + Tyr-tRNATyr + diphosphate
   note: natural substrates, nucleotide
   ids: BRENDA BS39
- D-alanine-poly(phosphoribitol) ligase (EC 6.1.1.13): ATP + D-alanine + D-alanyl lipoteichoic acid = AMP + diphosphate + D-alanyl lipoteichoic acid
   note: natural substrates
   ids: BRENDA BS427374
- D-alanine-poly(phosphoribitol) ligase (EC 6.1.1.13): ATP + D-alanine + D-alanyl teichoic acid = AMP + diphosphate + D-alanyl teichoic acid
   note: natural substrates
   ids: BRENDA BS427375
- threonine-tRNA ligase (EC 6.1.1.3): ATP + L-threonine + tRNA1Thr = AMP + diphosphate + L-threonyl-tRNA1Thr
   note: natural substrates, generic, nucleotide
   ids: BRENDA BS427389
- threonine-tRNA ligase (EC 6.1.1.3): ATP + L-threonine + tRNA2Thr = AMP + diphosphate + L-threonyl-tRNA2Thr
   note: natural substrates, generic, nucleotide
   ids: BRENDA BS427390
- proline-tRNA ligase (EC 6.1.1.15): ATP + L-proline + tRNAGlu = AMP + diphosphate + L-prolylyl-tRNAGlu
   note: natural substrates, generic, nucleotide
   ids: BRENDA BS442309
- threonine-tRNA ligase (EC 6.1.1.3): ATP + L-threonine + tRNAThr1 = AMP + diphosphate + L-threonyl-tRNAThr1
   note: natural substrates, generic
   ids: BRENDA BS442311
- threonine-tRNA ligase (EC 6.1.1.3): ATP + L-threonine + tRNAThr2 = AMP + diphosphate + L-threonyl-tRNAThr2
   note: natural substrates, generic
   ids: BRENDA BS442312
- methionine-tRNA ligase (EC 6.1.1.10): ATP + L-valine + tRNAMetG34C36 = AMP + diphosphate + L-valyl-tRNAMetG34C36
   note: natural substrates, generic, nucleotide
   ids: BRENDA BS368837
- threonine-tRNA ligase (EC 6.1.1.3): ATP + L-serine + tRNAThr = AMP + diphosphate + L-seryl-tRNAThr
   note: natural substrates, nucleotide
   ids: BRENDA BS368894
- proline-tRNA ligase (EC 6.1.1.15): ATP + L-cysteine + tRNAPro = AMP + diphosphate + L-cysteinyl-tRNAPro
   note: natural substrates, nucleotide
   ids: BRENDA BS368868
- tyrosine-tRNA ligase (EC 6.1.1.1): ATP + 4-bromophenylalanine + tRNATyr = AMP + diphosphate + 4-bromophenylalanyl-tRNATyr
   note: natural substrates, nucleotide
   ids: BRENDA BS386241
- phenylalanine-tRNA ligase (EC 6.1.1.20): ATP + 4-azido-L-phenylalanine + tRNAPhe = AMP + diphosphate + 4-azido-L-phenylalanyl-tRNAPhe
   note: natural substrates, nucleotide
   ids: BRENDA BS368884
- tyrosine-tRNA ligase (EC 6.1.1.1): ATP + 3-(2-naphthyl)alanine + tRNATyr = AMP + diphosphate + 3-(2-naphthyl)alanyl-tRNATyr
   note: natural substrates, nucleotide
   ids: BRENDA BS386239
- methionine-tRNA ligase (EC 6.1.1.10): ATP + azidonorleucine + tRNAMet = AMP + diphosphate + azidonorleucyl-tRNAMet
   note: natural substrates, generic, nucleotide
   ids: BRENDA BS386255
- O-phospho-L-serine-tRNA ligase (EC 6.1.1.27): ATP + O-phospho-L-serine + tRNACys = AMP + diphosphate + O-phospho-L-serine-tRNACys
   note: natural substrates, nucleotide
   ids: BRENDA BS398788